Curated chemical-gene interactions, Comparative Toxicogenomics Database
Organism: Homo sapiens

The compound results in decreased expression of mRNA:
- BCL2 (PMID 22245672)
- VEGFA (PMID 29630948)

The compound results in increased expression of protein:
- HMOX1, NQO1 (PMID 24413982)

The compound results in decreased phosphorylation of protein:
- MAPK1, MAPK3 (PMID 29630948)

The compound results in increased expression of mRNA:
- BAX (PMID 22245672)

The compound results in increased activity of protein:
- CASP3 (PMID 22245672)

Interactions in context:
- the compound inhibits the reaction [Oxygen deficiency results in increased phosphorylation of AKT1 protein] (PMID 29630948)
- the compound inhibits the reaction [Oxygen deficiency results in increased expression of CA9 mRNA] (PMID 29630948)
- the compound affects the reaction [[Oxygen deficiency co-treated with benzyloxycarbonylleucyl-leucyl-leucine aldehyde] affects the expression of HIF1A protein] (PMID 29630948)
- the compound affects the reaction [[Oxygen deficiency co-treated with Cycloheximide] affects the expression of HIF1A protein] (PMID 29630948)
- the compound inhibits the reaction [Oxygen deficiency results in increased expression of HIF1A protein] (PMID 29630948)
- the compound inhibits the reaction [Oxygen deficiency results in increased phosphorylation of MAPK1 protein] (PMID 29630948)
- the compound inhibits the reaction [Oxygen deficiency results in increased phosphorylation of MAPK3 protein] (PMID 29630948)
- the compound inhibits the reaction [Oxygen deficiency results in increased expression of MMP2 protein] (PMID 29630948)
- the compound inhibits the reaction [Oxygen deficiency results in increased expression of MMP9 protein] (PMID 29630948)
- the compound inhibits the reaction [Oxygen deficiency results in increased expression of PLAU protein] (PMID 29630948)
- the compound inhibits the reaction [Oxygen deficiency results in increased expression of SLC2A1 mRNA] (PMID 29630948)
- the compound inhibits the reaction [Oxygen deficiency results in increased expression of VEGFA mRNA] (PMID 29630948)
- the compound inhibits the reaction [Oxygen deficiency results in increased secretion of VEGFA protein] (PMID 29630948)

Effects on cell and tissue processes:
- the compound affects the reaction [Oxygen deficiency affects cell growth], in HCT116 Cells (PMID 29630948)
- the compound affects the reaction [Oxygen deficiency affects cell migration], in HCT116 Cells (PMID 29630948)
- the compound results in decreased cellular metabolic process, in Breast, Cell Line, Tumor (PMID 37920924)
- [the compound binds to Lysine] which results in increased detection of oxidative stress, in Hep G2 Cells (PMID 39914502)
- [[the compound binds to Lysine] which results in increased detection of oxidative stress] which affects regulation of mitochondrial membrane potential, in Hep G2 Cells, Mitochondria (PMID 39914502)
- [[the compound binds to Lysine] which results in increased detection of oxidative stress] which results in decreased abundance of Glutathione, in Hep G2 Cells (PMID 39914502)
- [[the compound binds to Lysine] which results in increased detection of oxidative stress] which results in increased abundance of Malondialdehyde, in Hep G2 Cells (PMID 39914502)
- [[the compound binds to Lysine] which results in increased detection of oxidative stress] which results in increased abundance of Reactive Oxygen Species, in Hep G2 Cells (PMID 39914502)
- the compound results in increased detection of oxidative stress, in Hep G2 Cells (PMID 39914502)
- [the compound results in increased detection of oxidative stress] which affects regulation of mitochondrial membrane potential, in Hep G2 Cells, Mitochondria (PMID 39914502)
- [the compound results in increased detection of oxidative stress] which results in decreased abundance of Glutathione, in Hep G2 Cells (PMID 39914502)
- [the compound results in increased detection of oxidative stress] which results in increased abundance of Malondialdehyde, in Hep G2 Cells (PMID 39914502)
- [the compound results in increased detection of oxidative stress] which results in increased abundance of Reactive Oxygen Species, in Hep G2 Cells (PMID 39914502)
- the compound affects negative regulation of response to oxidative stress, in Leukocytes, Cell Line (PMID 24413982)
- [the compound binds to Lysine] which results in increased reactive oxygen species metabolic process, in Hep G2 Cells (PMID 39914502)
- [[the compound binds to Lysine] which results in increased reactive oxygen species metabolic process] which results in increased abundance of Reactive Oxygen Species, in Hep G2 Cells (PMID 39914502)
- the compound results in increased reactive oxygen species metabolic process, in Hep G2 Cells (PMID 39914502)
- [the compound results in increased reactive oxygen species metabolic process] which results in increased abundance of Reactive Oxygen Species, in Hep G2 Cells (PMID 39914502)

Compound: genipin (MeSH C007834)
